Alkyl-Sulfenates (cpd22338) in ModelSEED biochemistry

formula CH3ORS, charge 0; SMILES *CSO

Synonyms: a sulfenate; a sulfenic acid; an S-alkylsulfenate; an alkyl sulfenate

MetaCyc Alkyl-Sulfenates

Formed in:
- S-Alkyl-L-Cysteine-S-Oxides <=> Dehydroalanine + Alkyl-Sulfenates (rxn19143, EC 4.4.1.4)
Consumed in:
- 2 Alkyl-Sulfenates <=> H2O + CPD-17425 (rxn43977)
- Acceptor + Alkyl-Sulfenates <=> Donor-H2 + Sulfines (rxn48451)